blood vessel lumenization enabled by cldn5a Drer
GO-CAM causal activity model. Organism: Danio rerio.
Gene products: cldn5a

Steps, upstream to downstream:
1. activity of cldn5a [mutant phenotype: PMID 33323504]
   is causally upstream of or within step 2 (blood vessel lumenization) [mutant phenotype: PMID 33323504]
2. blood vessel lumenization
   occurs in: dorsal aorta [PMID 33323504]
3. activity of cldn5a [mutant phenotype: PMID 33323504]
   is causally upstream of step 4 (cell migration involved in vasculogenesis) [mutant phenotype: PMID 33323504]
4. cell migration involved in vasculogenesis
   occurs in: dorsal aorta [PMID 33323504]
5. activity of cldn5a [mutant phenotype: PMID 33323504]
   is causally upstream of or within step 6 (endothelial cell-cell adhesion) [mutant phenotype: PMID 33323504]
6. endothelial cell-cell adhesion
   occurs in: blood vessel endothelial cell [PMID 33323504]